Ophiobolin F
KEGG compound C16818
Also called: Ophiobolene

## Properties
  Formula: C25H42O
  Exact mass: 358.3236
  Mol weight: 358.60

## Reactions
  all-trans-Pentaprenyl diphosphate + H2O <=> Ophiobolin F + Diphosphate (R10762, EC 4.2.3.145)

## Classification
  Lipids > PR  Prenol lipids > PR01 Isoprenoids > PR0105 C25 isoprenoids (sesterterpenes) > PR010505 Cheilanthane and ophiobolane sesterterpenoids

## Cross-references
  CAS: 20098-89-9
  PubChem: 96023342
  NIKKAJI: J40.424A
